Possible Homo sapiens genes, matched automatically to the figure's text: TRIP13, TTC5, HES1, CDH1, MTOR, SMAD3

Caption: Probable interactions among TRIP13 and other molecules within clear cell Renal Cell Carcinoma. Overexpression of TRIP13 activates PI3K/AKT/mTOR pathway. AKT induces proteasome-mediated degradation of MAD2, the key component of SAC. Dysfunctional SAC leads to CIN and aneuploidy, which, together with mTOR, mediate cancer progression. TRIP13 together with TTC5 as a cofactor, inhibits p53 signaling and, consequently, suppresses the apoptosis. In cells with damaged DNA, TRIP13 functions to favor NHEJ over HR. NHEJ as more likely to be inaccurate, may contribute to cancer progression. TRIP13 also induces the expressions of E-cadherin and vimentin directly or through activation of the NOTCH signaling. The net effect is the promotion EMT, which is directly associated with gain of migratory and invasive capabilities. TRIP13 reduces the expressions of TGF-β1, TβRII and Smad3, the mediators of cellular senescence. The inhibition of TGF-β1/Smad3 signaling supports tumor growth. Decreased Smad3 activity promotes EMT. SAC-spindle assembly checkpoint; CIN-chromosomal instability; NHEJ-non-homologous end joining; HR-homologous recombination; EMT-epithelial-mesenchymal transition.
Paper: TRIP13 predicts poor prognosis in clear cell renal cell carcinoma. Adam Kowalewski, et al. Am J Cancer Res. 2020;10(9):2909-2918. PMC7539765, F5
Pathway figure: Probable interactions among TRIP13 and other molecules within clear cell Renal Cell Carcinoma
